molybdate
Rattus norvegicus, Comparative Toxicogenomics Database, MeSH C044659

Molybdate results in increased expression of protein:
- Nr3c1 (PMID 3015922)

Interactions in context:
- molybdate inhibits the reaction [Potassium Chloride inhibits the reaction [Tetrachlorodibenzodioxin binds to AHR protein]] (PMID 3015922)
- [molybdate co-treated with INS1 protein] results in increased phosphorylation of INSR protein (PMID 1321133)
- [molybdate co-treated with INS1 protein] results in increased phosphorylation of IRS4 protein (PMID 1321133)
- [molybdate co-treated with Vanadates co-treated with INS1 protein] results in increased phosphorylation of INSR protein (PMID 1321133)
- molybdate promotes the reaction [[Vanadates co-treated with INS1 protein] results in increased phosphorylation of IRS4 protein] (PMID 1321133)
- Vanadates promotes the reaction [[molybdate co-treated with INS1 protein] results in increased phosphorylation of IRS4 protein] (PMID 1321133)
